Caption: Bacterial chemotaxis is an example where multiple, separate adaptation modules are at work in one signaling cascade.A.) In the basic chemosensory pathway, increases in ligand decrease the concentration of intracellular CheY-P, which regulates the direction the flagellar motor rotates. On top of this, two adaptation modules have been identified.B.) The fast acting adaptation module 1 regulates methylation levels of the receptor and ultimately sets pathway activity. High methylation levels engage CheB in a negative feedback loop and reset receptor activity. This adaptation module serves to extend the dynamic range towards chemoattractant. Once adapted, only a stronger stimulus can trigger another response.C.) A second, slow acting adaptation module regulates the number of FliM subunits the bacterial motor is comprised of. This module keeps the sensitivity of the motor aligned with the steady-state level of phosphorylated CheY, which can vary between cells. This module adds robustness to the signaling pathway.
Paper: How to understand and outwit adaptation. Oliver Hoeller, et al. Dev Cell. ;28(6):607-616. PMC4012857, F2
Pathway figure: How to understand and outwit adaptation
